Text mining of the figure suggests these Homo sapiens genes: WNT3A, SHH, VWA2, PRELP, VWF, ANGPTL7, ANGPTL4, ANGPT4, MFAP4, CHST1, MATN4, EMILIN2, IGFBP2, SOX9, XIST, TWIST2, EGR1, IDE, S100A9, S100A8, KRT10, KRT1, KRT16, TGM1, CD44, MMP13, FOS, FOXA1, JUN
Text mining of the figure suggests these Mus musculus genes: Wnt3a, Shh, Vwa2, Prelp, Vwf, Angptl7, Angptl4, Angpt4, Mfap4, Chst1, Matn4, Emilin2, Igfbp2, Sox9, Xist, Twist2, Egr1, Ide, S100a9, S100a8, Krt10, Loricrin, Krt1, Krt16, Tgm1, Cd44, Mmp13, Fos, Foxa1, Jun, Notch1

Caption: (A) Strategy of microarray analyses. CL and Mat tissues were dissected from Med1 KO and CON mice at 4 wk and 10 wk. Array 1 calculated fold changes in CL/Mat in control mice revealed genes that are enriched in CL compared to the Mat stage, which are DE-SC signature candidates. Array 2 calculated fold changes in KO/CON at CL shows genes up-or down-regulated in Med1 KO compared with CON. Arrays were performed on RNA samples from Med1 KO and CON. (B) These analyses revealed a list of DE-SC signatures affected in the CL of Med1 KO in comparison with gene pools identified through other stem cells of ESC or HF-SC. Green letters show down-regulation, and the red letters indicate up-regulation. Fold increases and other details are listed in (10 wk). (C, D) The IPA pathway analysis predicted that Notch1 (C) and calcium (D) are potential upstream regulators to cause these changes in Med1 KO. The sub-cellular location and the up- and down-regulation of genes are shown by red and green, respectively. (E) The protein expressions of Notch1 at 4 wk are shown in CL of Med1 KO and CON.
Paper: Ablation of Coactivator Med1 Switches the Cell Fate of Dental Epithelia to That Generating Hair. Keigo Yoshizaki, et al. PLoS One. 2014;9(6):e99991. PMC4065011, F5
Pathway figure: Ablation of Coactivator Med1 Switches the Cell Fate of Dental Epithelia to That Generating Hair
